Possible Homo sapiens genes, matched automatically to the figure's text: PSS, APP, SEA, PDPR, RICTOR

Caption: Schematic overview of the AKT/mTOR signaling pathway. Protein encoding genes identified with differential expression (q < 0.05, fold change ≥ |1.3|) in either (A) Ren(1a–9) or (B) Ren(2–9) overexpressing H9c2 cells as compared with pIRES controls are highlighted. The red color indicates genes with increased mRNA levels and the blue color indicates those with decreased mRNA levels as compared with pIRES controls, while the gray color indicates not significantly altered genes with q > 0.05 or fold change < |1.3|. Gene expression data and the schematic pathway were based on microarray analyses and Ingenuity pathway analysis (IPA) software, respectively. AKT: v-akt murine thymoma viral oncogene homolog/protein kinase B; AKT1S1: AKT1 substrate 1 (proline-rich); ARAF: A-Raf proto-oncogene, serine/threonine kinase; ATG13: autophagy-related 13; BAD: BCL2-associated agonist of cell death; BCL2: B-cell CLL/lymphoma 2; BCL2L1: Bcl2-like 1; CCND1: cyclin D1; CDKN1A: cyclin-dependent kinase inhibitor 1A; DAG: diacylglycerol; DEPTOR: DEP domain containing mTOR-interacting protein; DGKG: diacylglycerol kinase, gamma; EIF3: eukaryotic translation initiation factor 3; EIF4A: eukaryotic translation initiation factor 4A; EIF4B: eukaryotic translation initiation factor 4B; EIF4E: eukaryotic translation initiation factor 4E; EIF4EBP: eukaryotic translation initiation factor 4E binding protein; EIF4G: eukaryotic translation initiation factor 4, gamma; GRB2: growth factor receptor-bound protein 2; GSK3: glycogen synthase kinase 3; HIF1A: hypoxia-inducible factor 1, alpha subunit; INSR: insulin receptor; IRS1: insulin receptor substrate 1; MAP2K1/2: mitogen-activated protein kinase kinase 1/2; MAPK1/3: mitogen-activated protein kinase 1/3; MAPKAP1: mitogen-activated protein kinase associated protein 1; MDM2: MDM2 proto-oncogene, E3 ubiquitin protein ligase; MLST8: mTOR-associated protein, LST8 homolog; mTOR: mechanistic target of rapamycin (serine/threonine kinase); PA: phosphatidic acid; PDPK1: 3-phosphoinositide-dependent protein kinase-1; PIK3: phosphoinositide-3-kinase; PIP2: phosphatidylinositol-4, 5-bisphosphate; PIP3: phosphatidylinositol-3, 4, 5-triphosphate; PPP2: protein phosphatase 2; PRKA: protein kinase, AMP-activated; PRKC: protein kinase C; PRR5: proline rich 5 (renal); RAC1: ras-related C3 botulinum toxin substrate 1; RAF1: v-raf-leukemia viral oncogene 1; RHEB: ras homolog enriched in brain; RHO: ras homolog family member; RICTOR: RPTOR-independent companion of mTOR, complex 2; RPS6: ribosomal protein S6; RPS6KB1: ribosomal protein S6 kinase; RPTOR: regulatory associated protein of mTOR, complex 1; RRAS: related RAS viral (r-ras) oncogene homolog; RTK: Receptor tyrosine kinase; SHC1: SHC (Src homology 2 domain-containing) transforming protein; SOS: Son of sevenless homolog; TP53: tumor protein p53; TSC1: tuberous sclerosis 1; TSC2: tuberous sclerosis 2; ULK1: unc-51-like autophagy-activating kinase 1.
Paper: Overexpression of Renin-B Induces Warburg-like Effects That Are Associated with Increased AKT/mTOR Signaling. Janine Golchert, et al. Cells. 2022 May;11(9):1459. PMC9103744, F6
Pathway figure: Overexpression of Renin-B Induces Warburg-like Effects That Are Associated with Increased AKT/mTOR Signaling
